Type: protein
Organism: Homo sapiens

Curated causal relations that act on it:
1. Ub:E2 (complex: E2 conjugating enzyme, Ubiquitin) up-regulates the activity of [this protein] by ubiquitination.
  Evidence (PMID 34199813; Homo sapiens): The ubiquitination process is mediated sequentially by three classes of enzymes consisting of a Ub-activating enzyme E1, a Ub-conjugating enzyme E2, and a Ub ligase E3. Ub is first activated by E1 in an adenosine 5′-triphosphate (ATP)-dependent manner t

Regulated entity: RNF180
Identifier: Q86T96
Protein name: E3 ubiquitin-protein ligase RNF180